Organism: Tolypocladium inflatum NRRL 8044
Core enzymes: HR-PKS, NRPS

Genes, in cluster order
- TINF00557 (Tolpoc__000449; Tolpoc_:cds.g449.t1): F-box domain protein TINF00557
- simA (Tolpoc__000450; Tolpoc_:cds.g450.t1): nonribosomal peptide synthetase SimA
- simB (Tolpoc__000451; Tolpoc_:cds.g451.t1): alanine racemase SimB
- simC (Tolpoc__000452; Tolpoc_:cds.g452.t1): cyclophilin SimC
- simD (Tolpoc__000453; Tolpoc_:cds.g453.t1): ABC transporter SimD
- simE (Tolpoc__000454; Tolpoc_:cds.g454.t1): thioesterase SimE
- simF (Tolpoc__000455; Tolpoc_:cds.g455.t1): cytochrome b2-like protein SimF
- simG (Tolpoc__000456; Tolpoc_:cds.g456.t1): polyketide synthase SimG
- simH (Tolpoc__000457; Tolpoc_:cds.g457.t1): thioesterase SimH
- simI (Tolpoc__000458; Tolpoc_:cds.g458.t1): cytochrome P450 monooxygenase SimI
- simJ (Tolpoc__000459; Tolpoc_:cds.g459.t1): aminotransferase SimJ
- simL (Tolpoc__000462; Tolpoc_:cds.g462.t1): transcription factor SimL

References: PMID 30279281, doi:10.1128/mBio.01211-18

The cluster makes cyclosporin A (FunBGCs FBGC00593).